Thermocryptoxanthin-11
KEGG compound C15952

Properties:
  Formula: C57H86O7
  Exact mass: 882.6374
  Mol weight: 883.29

Cross-references:
  PubChem: 47205266
  ChEBI: 80202
  J-GLOBAL: J2.799.728G
